RHEA:57516: dolabradiene monooxygenase

Enzyme classification: EC 1.14.14.159, dolabradiene monooxygenase
Equation: dolabradiene + reduced [NADPH--hemoprotein reductase] + O2 = 15,16-epoxydolabrene + oxidized [NADPH--hemoprotein reductase] + H2O + H(+)
Left side:
- dolabradiene: CHEBI:141822; formula C20H32, charge 0; SMILES C=C[C@@]1(C)CC[C@]2(C)[C@H](CC[C@]3(C)C(=C)CCC[C@@H]23)C1
- reduced [NADPH--hemoprotein reductase]: GENERIC:11964; reactive part FMNH2 (CHEBI:57618)
- O2 [dioxygen]: CHEBI:15379; formula O2, charge 0; SMILES O=O
Right side:
- 15,16-epoxydolabrene: CHEBI:141821; formula C20H32O, charge 0; SMILES C=C1CCC[C@H]2[C@]3(C)CC[C@](C)(C4CO4)C[C@H]3CC[C@]12C
- oxidized [NADPH--hemoprotein reductase]: GENERIC:11965; reactive part FMN (CHEBI:58210)
- H2O [water]: CHEBI:15377; formula H2O, charge 0; SMILES O
- H(+) [hydron]: CHEBI:15378; formula H, charge 1; SMILES [H+]
Reaction SMILES (left to right): [H][C@]12CC[C@]3(C)C(=C)CCC[C@@]3([H])[C@]1(C)CC[C@](C)(C=C)C2.CC1=C(C)C=C2C(=C1)NC1=C(NC(=O)NC1=O)N2C[C@H](O)[C@H](O)[C@H](O)COP(=O)([O-])[O-].O=O>>[H][C@]12CC[C@]3(C)C(=C)CCC[C@@]3([H])[C@]1(C)CC[C@](C)(C1CO1)C2.CC1=C(C)C=C2C(=C1)/N=C1/C(=O)[N-]C(=O)N=C1N2C[C@H](O)[C@H](O)[C@H](O)COP(=O)([O-])[O-].[H]O[H].[H+]
Status: approved, chemically balanced.
Cross-references: MetaCyc RXN-19636

Enzymes curated in Swiss-Prot (1 proteins, 1 organisms):
- Zea mays (Maize): CYP71Z16, Dolabradiene monooxygenase (A0A1D6GQ67; physiological direction left-to-right; experimental; PMID:29475898)

Literature: PMID:29475898
